# phosphoribosylamine---glycine ligase
KEGG ortholog K01945
Symbol: purD
EC: 6.3.4.13

[Reactions catalysed]
* ATP + 5-Phosphoribosylamine + Glycine <=> ADP + Orthophosphate + 5'-Phosphoribosylglycinamide (R04144)

[Pathways]
* Purine metabolism (map00230)
* Metabolic pathways (map01100)
* Biosynthesis of secondary metabolites (map01110)

[Modules]
* De novo purine biosynthesis, PRPP + glutamine => IMP (M00048)

[Functional classification]
* Enzymes > 6. Ligases > 6.3  Forming carbon-nitrogen bonds > 6.3.4  Other carbon-nitrogen ligases > 6.3.4.13  phosphoribosylamine---glycine ligase

[Genes in model organisms]
* Arabidopsis thaliana (thale cress): PUR2
* Escherichia coli K-12 MG1655: purD
* Bacillus subtilis subsp. subtilis 168: purD
* Oryza sativa japonica (Japanese rice): 4344854, 4351721
* Mycobacterium tuberculosis H37Rv: purD
* Pseudomonas aeruginosa PAO1: purD
* Synechocystis sp. PCC 6803: purD

[Cross-references]
* COG: COG0151
* GO: 0004637

[References]
* Aiba A and Mizobuchi K. Nucleotide sequence analysis of genes purH and purD involved in the de novo purine nucleotide biosynthesis of Escherichia coli. J Biol Chem 264:21239-46 (1989) PMID:2687276
